EC 3.4.21.110: C5a peptidase

Other names: SCP; streptococcal C5a peptidase
Class: Hydrolases (EC 3.-.-.-) > Acting on peptide bonds (peptidases) (EC 3.4.-.-) > Serine endopeptidases (EC 3.4.21.-)
Reaction catalysed:
- The primary cleavage site is at 67-His-|-Lys-68 in human C5a with a minor secondary cleavage site at 58-Ala-|-Ser-59
Comments:
- Surface-associated subtilisin-like serine peptidase with very specific substrate specificity.
- Virulent strains of streptococci, including Streptococcus pyogenes, can evade human detection and phagocytosis by destroying the complement chemotaxin C5a.
- Cleavage of human C5a by this enzyme reduces the ability of C5a to bind receptors on the surface of polymorphonuclear neutrophil leukocytes (PMNLs) and thereby abolishes its chemotactic properties.
- Belongs to peptidase family S8A.

Swiss-Prot proteins (6 in 6 organisms):
- Streptococcus pyogenes: scpA (P15926)
- Streptococcus pyogenes serotype M1: scpA (P58099)
- Streptococcus pyogenes serotype M18 (strain MGAS8232): scpA (Q8NZ80)
- Streptococcus pyogenes serotype M3 (strain ATCC BAA-595 / MGAS315): scpA (P0DD34)
- Streptococcus pyogenes serotype M3 (strain SSI-1): scpA (P0DD35)
- Streptococcus pyogenes serotype M6 (strain ATCC BAA-946 / MGAS10394): scpA (Q5X9R0)
